11-cis-retinol dehydrogenase
Rhea reaction RHEA:55668

Enzyme classification: EC 1.1.1.315, 11-cis-retinol dehydrogenase
Equation: 11-cis-retinol--[retinol-binding protein] + NAD(+) = 11-cis-retinal--[retinol-binding protein] + NADH + H(+)
Participants:
- 11-cis-retinol--[retinol-binding protein]: GENERIC:14431; reactive part 11-cis-retinol (CHEBI:16302); reactive part an L-alpha amino acid residue (CHEBI:83228)
- NAD(+) [NAD(1−)]: CHEBI:57540; formula C21H26N7O14P2, charge -1; SMILES NC(=O)c1ccc[n+]([C@@H]2O[C@H](COP(=O)([O-])OP(=O)([O-])OC[C@H]3O[C@@H](n4cnc5c(N)ncnc54)[C@H](O)[C@@H]3O)[C@@H](O)[C@H]2O)c1
- 11-cis-retinal--[retinol-binding protein]: GENERIC:14432; reactive part 11-cis-retinal (CHEBI:16066); reactive part an L-alpha amino acid residue (CHEBI:83228)
- NADH [NADH(2−)]: CHEBI:57945; formula C21H27N7O14P2, charge -2; SMILES NC(=O)C1=CN([C@@H]2O[C@H](COP(=O)([O-])OP(=O)([O-])OC[C@H]3O[C@@H](n4cnc5c(N)ncnc54)[C@H](O)[C@@H]3O)[C@@H](O)[C@H]2O)C=CC1
- H(+) [hydron]: CHEBI:15378; formula H, charge 1; SMILES [H+]
Reaction SMILES (left to right): CC1=C(/C=C/C(C)=C/C=C\C(C)=C\CO)C(C)(C)CCC1.*N[C@@H](*)C(*)=O.NC(=O)C1=CC=C[N+]([C@@H]2O[C@H](COP(=O)([O-])OP(=O)([O-])OC[C@H]3O[C@@H](N4C=NC5=C4N=CN=C5N)[C@H](O)[C@@H]3O)[C@@H](O)[C@H]2O)=C1>>CC1=C(/C=C/C(C)=C/C=C\C(C)=C\C=O)C(C)(C)CCC1.*N[C@@H](*)C(*)=O.NC(=O)C1=CN([C@@H]2O[C@H](COP(=O)([O-])OP(=O)([O-])OC[C@H]3O[C@@H](N4C=NC5=C4N=CN=C5N)[C@H](O)[C@@H]3O)[C@@H](O)[C@H]2O)C=CC1.[H+]
Status: approved, chemically balanced.
Gene Ontology function: GO:0106429 11-cis-retinol dehydrogenase (NAD+) activity
Cross-references: MetaCyc RXN-12551; KEGG R03048
Specific form of: a primary alcohol + NAD(+) = an aldehyde + NADH + H(+) (RHEA:10736)

Literature: PMID:9115228, PMID:12536149, PMID:10588954, PMID:7544779, PMID:9539749, PMID:9654122, PMID:7836368
